MNXR157207: Exchange of TyrTrpPhe

Reaction: Tyr-Trp-Phe (MNXM744968) [side 1] = Tyr-Trp-Phe (MNXM744968) [side 2]
Mass and charge balanced. Transport between compartments.
Compounds:
- Tyr-Trp-Phe (MNXM744968; chebi:166008), C29H30N4O5, charge 0, SMILES N[C@@H](CC1=CC=C(O)C=C1)C(=O)N[C@@H](CC1=CNC2=C1C=CC=C2)C(=O)N[C@@H](CC1=CC=CC=C1)C(=O)O

The same reaction in each source database:
- BiGG EX_tyrtrpphe_e (Exchange of TyrTrpPhe): Tyrosyl-Tryptophanyl-Phenylalanine [model boundary] = Tyrosyl-Tryptophanyl-Phenylalanine [extracellular]
